Curated chemical-gene interactions, Comparative Toxicogenomics Database
Organism: Metapenaeus

The compound results in decreased activity of protein:
- ACHE (PMID 1833318)

Compound: Carbaryl (MeSH D012721)
